RHEA:89023: (E)-heptylphenazolone = (Z)-heptylphenazolone

Left side:
- (E)-heptylphenazolone: CHEBI:747680; formula C17H21NO2, charge 0
Right side:
- (Z)-heptylphenazolone: CHEBI:223177; formula C17H21NO2, charge 0
Status: approved, chemically balanced.
Comment: This reaction can occur spontaneously.
Specific form of: an (E)-alkylphenazolone = an (Z)-alkylphenazolone (RHEA:88371)

Literature: PMID:34099916
